POU1F1: pathway-derived functional interactions
Reactome functional interaction network. Organism: Homo sapiens.

- POU1F1 acts on and is inhibited (-) by [activation, inhibition] NR3C1.
- POU1F1 is acted on by [expression control] ESR1, ESR2, JUN, NFIC, POU2F1, RARA, RARB, RARG.